# Nitrogen permease regulator 2-like protein (gene NPRL2, UniProt Q8WTW4, HMDBP11865, locus 3p21.3); also called NPR2-like protein, Gene 21 protein, Tumor suppressor candidate 4, G21 protein

Organism: Homo sapiens
Specific function: Suppresses Src-dependent tyrosine phosphorylation and activation of PDPK1 and its downstream signaling. Down-regulates PDPK1 kinase activity by interfering with tyrosine phosphorylation at the Tyr-9 Tyr-373 and Tyr-376 residues. May act as a tumor suppressor. Suppresses cell growth and enhanced sensitivity to various anticancer drugs.
Domains: NPR2 (PF06218)

## Gene Ontology
Biological process: negative regulation of kinase activity
Cellular component: cytoplasm
Molecular function: protein kinase activity